# INPPL1, inositol polyphosphate phosphatase-like 1 (Homo sapiens)

Lipid-related gene in the LIPID MAPS Proteome Database (LMP001940). Gene ID 3636. UniProt O15357.

Synonyms: OPSMD; SHIP2
Alternate names: phosphatidylinositol 3,4,5-trisphosphate 5-phosphatase 2; SHIP-2; INPPL-1; 51C protein; protein 51C', "SH2 domain-containing inositol 5'-phosphatase 2", "SH2 domain-containing inositol-5'-phosphatase 2;,phosphatidylinositol-3,4,5-trisphosphate 5-phosphatase 2
Map Location: 11q13
EC Number: 3.1.3.86
Summary: The protein encoded by this gene is an SH2-containing 5'-inositol phosphatase that is involved in the regulation of insulin function. The encoded protein also plays a role in the regulation of epidermal growth factor receptor turnover and actin remodelling. Additionally, this gene supports metastatic growth in breast cancer and is a valuable biomarker for breast cancer. [provided by RefSeq, Jan 2009]
Catalytic Activity: 1-phosphatidyl-1D-myo-inositol 3,4,5- triphosphate + H(2)O = 1-phosphatidyl-1D-myo-inositol 3,4- diphosphate + phosphate. {ECO
Disease: Diabetes mellitus, non-insulin-dependent (NIDDM) [MIM
Disease: Note=Genetic variations in INPPL1 may be a cause of susceptibility to metabolic syndrome. Metabolic syndrome is characterized by diabetes, insulin resistance, hypertension, and hypertriglyceridemia is absent. {ECO
Disease: Opsismodysplasia (OPSMD) [MIM
Enzyme Regulation: Activated upon translocation to the sites of synthesis of PtdIns(3,4,5)P3 in the membrane. Enzymatic activity is enhanced in the presence of phosphatidylserine.
Function: Phosphatidylinositol (PtdIns) phosphatase that specifically hydrolyzes the 5-phosphate of phosphatidylinositol- 3,4,5-trisphosphate (PtdIns(3,4,5)P3) to produce PtdIns(3,4)P2, thereby negatively regulating the PI3K (phosphoinositide 3-kinase) pathways. Plays a central role in regulation of PI3K-dependent insulin signaling, although the precise molecular mechanisms and signaling pathways remain unclear. While overexpression reduces both insulin-stimulated MAP kinase and Akt activation, its absence does not affect insulin signaling or GLUT4 trafficking. Confers resistance to dietary obesity. May act by regulating AKT2, but not AKT1, phosphorylation at the plasma membrane. Part of a signaling pathway that regulates actin cytoskeleton remodeling. Required for the maintenance and dynamic remodeling of actin structures as well as in endocytosis, having a major impact on ligand-induced EGFR internalization and degradation. Participates in regulation of cortical and submembraneous actin by hydrolyzing PtdIns(3,4,5)P3 thereby regulating membrane ruffling. Regulates cell adhesion and cell spreading. Required for HGF-mediated lamellipodium formation, cell scattering and spreading. Acts as a negative regulator of EPHA2 receptor endocytosis by inhibiting via PI3K-dependent Rac1 activation. Acts as a regulator of neuritogenesis by regulating PtdIns(3,4,5)P3 level and is required to form an initial protrusive pattern, and later, maintain proper neurite outgrowth. Acts as a negative regulator of the FC-gamma-RIIA receptor (FCGR2A). Mediates signaling from the FC-gamma-RIIB receptor (FCGR2B), playing a central role in terminating signal transduction from activating immune/hematopoietic cell receptor systems. Involved in EGF signaling pathway. Upon stimulation by EGF, it is recruited by EGFR and dephosphorylates PtdIns(3,4,5)P3. Plays a negative role in regulating the PI3K-PKB pathway, possibly by inhibiting PKB activity. Down-regulates Fc-gamma-R-mediated phagocytosis in macrophages independently of INPP5D/SHIP1. In macrophages, down-regulates NF-kappa-B-dependent gene transcription by regulating macrophage colony-stimulating factor (M-CSF)-induced signaling. May also hydrolyze PtdIns(1,3,4,5)P4, and could thus affect the levels of the higher inositol polyphosphates like InsP6. Involved in endochondral ossification. {ECO
Induction: By bacterial lipopolysaccharides (LPS).
Ptm: Tyrosine phosphorylated by the members of the SRC family after exposure to a diverse array of extracellular stimuli such as insulin, growth factors such as EGF or PDGF, chemokines, integrin ligands and hypertonic and oxidative stress. May be phosphorylated upon IgG receptor FCGR2B-binding. Phosphorylated at Tyr-986 following cell attachment and spreading. Phosphorylated at Tyr- 1162 following EGF signaling pathway stimulation. Phosphorylated at Thr-958 in response to PDGF. {ECO
Similarity: Belongs to the inositol 1,4,5-trisphosphate 5- phosphatase family.
Similarity: Contains 1 SAM (sterile alpha motif) domain.
Similarity: Contains 1 SH2 domain. {ECO
Subcellular Location: Cytoplasm, cytosol. Cytoplasm, cytoskeleton. Membrane; Peripheral membrane protein. Cell projection, filopodium. Cell projection, lamellipodium. Note=Translocates to membrane ruffles when activated, translocation is probably due to different mechanisms depending on the stimulus and cell type. Partly translocated via its SH2 domain which mediates interaction with tyrosine phosphorylated receptors such as the FC-gamma-RIIB receptor (FCGR2B). Tyrosine phosphorylation may also participate in membrane localization. Insulin specifically stimulates its redistribution from the cytosol to the plasma membrane. Recruited to the membrane following M-CSF stimulation. In activated spreading platelets, localizes with actin at filopodia, lamellipodia and the central actin ring.
Subunit: Interacts with tyrosine phosphorylated form of SHC1, Interacts with EGFR. Upon stimulation by the EGF signaling pathway, it forms a complex with SHC1 and EGFR. Interacts with cytoskeletal protein SORBS3/vinexin, promoting its localization to the periphery of cells. Forms a complex with filamin (FLNA or FLNB), actin, GPIb (GP1BA or GP1BB) that regulates cortical and submembraneous actin. Interacts with c-Met/MET, when c-Met/MET is phosphorylated on 'Tyr-1356'. Interacts with p130Cas/BCAR1. Interacts with CENTD3/ARAP3 via its SAM domain. Interacts with c- Cbl/CBL and CAP/SORBS1. Interacts with activated EPHA2 receptor. Interacts with receptors FCGR2A and FCGR2B. Interacts with tyrosine kinases ABL1 and TEC. Interacts with CSF1R. {ECO
Tissue Specificity: Widely expressed, most prominently in skeletal muscle, heart and brain. Present in platelets. Expressed in transformed myeloid cells and in primary macrophages, but not in peripheral blood monocytes. {ECO
KEGG pathways: Fc gamma R-mediated phagocytosis; Insulin signaling pathway
GO function: hydrolase activity (IEA); SH2 domain binding (IPI)
GO process: actin filament organization (IMP); cell adhesion (TAS); endochondral ossification (IMP); endocytosis (IMP); glucose metabolic process (IEA); immune system process (IEA); inositol phosphate metabolic process (TAS); negative regulation of cell proliferation (IEA); negative regulation of gene expression (IEA); phosphatidylinositol biosynthetic process (TAS); phosphatidylinositol dephosphorylation (IEA); phospholipid metabolic process (TAS); post-embryonic development (IEA); response to insulin (IEA); ruffle assembly (IEA); small molecule metabolic process (TAS)
GO component: cell projection (IEA); cytoplasm (IDA); cytoskeleton (IEA); cytosol (TAS); Golgi apparatus (IDA); plasma membrane (IEA)
Domains: Endonuclease/exonuclease/phosphatase; Inositol polyphosphate-related phosphatase; SH2 domain; Sterile alpha motif domain; Sterile alpha motif, type 1; Sterile alpha motif/pointed domain